S-layer biogenesis in Methanococcus voltae

Class: Cell surface structure biogenesis

Member: Dolichyl-phosphooligosaccharide-protein glycotransferase, gene aglB, UniProt Q2EMT4, EC 2.4.99.21
  an archaeal dolichyl phosphooligosaccharide + [protein]-L-asparagine = an archaeal dolichyl phosphate + a glycoprotein with the oligosaccharide chain attached by N-beta-D-glycosyl linkage to a protein L-asparagine. PMID:23624439
  Cofactors: Mn(2+), Mg(2+)
  Location: Cell membrane; Multi-pass membrane protein
  Evidence for the pathway: curator inference (PMID:16824110)
Member: Dolichyl N-acetyl-alpha-D-glucosaminyl phosphate 3-beta-D-2,3-diacetamido-2,3-dideoxy-beta-D-glucuronosyltransferase, gene aglC, UniProt B3VA59, EC 2.4.1.335
  an archaeal dolichyl N-acetyl-alpha-D-glucosaminyl phosphate + UDP-2,3-diacetamido-2,3-dideoxy-alpha-D-glucuronate = an archaeal dolichyl 3-O-(2,3-diacetamido-2,3-dideoxy- beta-D-glucuronosyl)-N-acetyl- alpha-D-glucosaminyl phosphate + UDP + H(+) [RHEA:47596] PMID:23624439
  Location: Cell membrane; Multi-pass membrane protein
  Evidence for the pathway: curator inference (PMID:18978056)
Member: UDP-N-acetylglucosamine--dolichyl-phosphate N-acetylglucosaminyltransferase, gene aglK, UniProt B3VA58, EC 2.4.1.153
  a di-trans,poly-cis-dolichyl phosphate + UDP-N-acetyl-alpha-D-glucosamine = an N-acetyl-alpha-D-glucosaminyl-phospho-di-trans,poly-cis-dolichol + UDP [RHEA:14693] PMID:23624439
  Location: Cell membrane; Single-pass membrane protein
  Function: Involved in the assembly of an N-linked disaccharide that decorates the S-layer glycoprotein and flagellins (PubMed:18978056). AglK initiates N-linked glycosylation through the formation of alpha-linked dolichyl monophosphate N-acetylglucosamine. It catalyzes the transfer of GlcNAc from the donor substrate UDP-GlcNAc to dolichyl phosphate C55 (Dol-P) to yield Dol-P-GlcNAc (PubMed:23624439). AglK reaction proceeds with retention of stereochemistry (PubMed:23624439). The reaction is specific for UDP-GlcNAc. AglK shows a stronger preference for short dolichol (C55-60 Dol-P) substrates compared with the longer (C85-105 Dol-P) (PubMed:23624439).
  Evidence for the pathway: curator inference (PMID:18978056)
